Curated chemical-gene interactions, Comparative Toxicogenomics Database
Organism: Oryctolagus cuniculus

Effects on cell and tissue processes:
- the compound results in decreased manganese ion transmembrane transport, in Reticulocytes, Cells, Cultured (PMID 8735697)
- the compound results in decreased manganese ion transmembrane transport, in Erythrocytes, Cells, Cultured (PMID 8735697)

Compound: zinc chloride (MeSH C016837)
